An enzyme class
Reactions measured:
- D-Galactarate <-> H2O + 5-Dehydro-4-deoxy-D-glucarate

EC 4.2.1.42, galactarate dehydratase (SABIO-RK enzyme)
Other names: D-galactarate hydro-lyase (5-dehydro-4-deoxy-D-glucarate-forming); D-galactarate hydro-lyase
Class: Lyases > Carbon-oxygen lyases > Hydro-lyases